A drug

Properties
Formula: C21H27N3O7S. HCl
Exact mass: 501.1336
Mol weight: 501.98

Efficacy
Antibacterial, Cell wall biosynthesis inhibitor

Targets
penicillin binding protein

Pathways of the targets
Peptidoglycan biosynthesis (ko00550)

Interactions
Drug interaction

Class
Antibacterial
DG01710  beta-Lactam antibiotic
DG01713  Penicillin skeleton group
DG01480  Penicillin
DG01780  Extended spectrum penicillin

This drug is Bacampicillin hydrochloride (JP18/USAN).
KEGG drug D00927
Also called: Spectrobid (TN)

Classification
Anatomical Therapeutic Chemical (ATC) classification > J ANTIINFECTIVES FOR SYSTEMIC USE > J01 ANTIBACTERIALS FOR SYSTEMIC USE > J01C BETA-LACTAM ANTIBACTERIALS, PENICILLINS > J01CA Penicillins with extended spectrum > J01CA06 Bacampicillin
Therapeutic category of drugs in Japan > 6  Agents against pathologic organisms and parasites > 61  Antibiotics > 613  Acting mainly on gram-positive and gram-negative bacteria > 6131  Penicillins
Drug groups > Antibacterial > DG01710  beta-Lactam antibiotic > DG01713  Penicillin skeleton group > DG01480  Penicillin > DG00522  Bacampicillin
Drug groups > Antibacterial > DG01780  Extended spectrum penicillin > DG00522  Bacampicillin
Drug classes > Antibacterial > DG01480  Penicillin
Antimicrobials > Antibacterials > Cell wall biosynthesis inhibitor, beta-lactam > Extended spectrum penicillin
Drugs listed in the Japanese Pharmacopoeia > Chemicals

Comment
Active form of prodrug: Ampicillin
Same as: C08123
Therapeutic category: 6131
ATC code: J01CA06
Chemical structure group: DG00522
Product (DG00522): D00927<JP>

Cross-references
CAS: 37661-08-8
PubChem: 7847990
ChEBI: 2969
LigandBox: D00927
NIKKAJI: J262.985B
